Organism: Stenotrophomonas maltophilia (strain K279a)

Sub-pathway: (R)-lactate from methylglyoxal
Step 2 of 2: Hydroxyacylglutathione hydrolase, gene gloB (Smlt0995), UniProt B2FR57, EC 3.1.2.6
  an S-(2-hydroxyacyl)glutathione + H2O = a 2-hydroxy carboxylate + glutathione + H(+) [RHEA:21864]
  Cofactors: Zn(2+)
  Evidence for the pathway: by sequence model

Pathway: methylglyoxal degradation (secondary metabolite metabolism) in Stenotrophomonas maltophilia (strain K279a).
